A mathematical model

Component x1
  values: x1 = 10.0607 cell
  d(x1)/dtime = alpha1 * x1^g11 * x2^g21 - beta1 * x1
Component x2
  values: x2 = 212.132 cell
  d(x2)/dtime = alpha2 * x1^g12 * x2^g22 - beta2 * x2
Component z
  values: z = 100 percent
  d(z)/dtime = k2 * y2 - k1 * y1
Component y1
  y1 = {x1 - x1_bar if x1 > x1_bar; otherwise 0}
Component y2
  y2 = {x2 - x2_bar if x2 > x2_bar; otherwise 0}
Component x1_bar
  x1_bar = (beta1 / alpha1)^((1 - g22) / gamma) * (beta2 / alpha2)^(g21 / gamma)
Component x2_bar
  x2_bar = (beta1 / alpha1)^(g12 / gamma) * (beta2 / alpha2)^((1 - g11) / gamma)
Component model_parameters
  values: alpha1 = 3 flux, beta1 = 0.2 first order rate constant, alpha2 = 4 first order rate constant, beta2 = 0.02 first order rate constant, k1 = 0.24 percent per cell per day, k2 = 0.0017 percent per cell per day, g11 = 0.5, g21 = -0.5, g12 = 1, g22 = 0
  gamma = g12 * g21 - (1 - g11) * (1 - g22)

This is Mathematical model predicts a critical role for osteoclast autocrine regulation in the control of bone remodeling (CellML model, repository ModelEngineering/ExplorerSB).

Publication: PMID 14499354

This CellML model runs in both OpenCell and COR to recreate the published results (figure 2). The parameter values have been set to those in the legend of figure 2. Note there appears to be a typographical error in equation A2 in the published paper: 1-(g11/gamma) has been changed to (1-g11)gamma to be consistent with equations A1 and A3.
ABSTRACT: Bone remodeling occurs asynchronously at multiple sites in the adult skeleton and involves resorption by osteoclasts, followed by formation of new bone by osteoblasts. Disruptions in bone remodeling contribute to the pathogenesis of disorders such as osteoporosis, osteoarthritis, and Paget's disease. Interactions among cells of osteoblast and osteoclast lineages are critical in the regulation of bone remodeling. We constructed a mathematical model of autocrine and paracrine interactions among osteoblasts and osteoclasts that allowed us to calculate cell population dynamics and changes in bone mass at a discrete site of bone remodeling. The model predicted different modes of dynamic behavior: a single remodeling cycle in response to an external stimulus, a series of internally regulated cycles of bone remodeling, or unstable behavior similar to pathological bone remodeling in Paget's disease. Parametric analysis demonstrated that the mode of dynamic behavior in the system depends strongly on the regulation of osteoclasts by autocrine factors, such as transforming growth factor beta. Moreover, simulations demonstrated that nonlinear dynamics of the system may explain the differing effects of immunosuppressants on bone remodeling in vitro and in vivo. In conclusion, the mathematical model revealed that interactions among osteoblasts and osteoclasts result in complex, nonlinear system behavior, which cannot be deduced from studies of each cell type alone. The model will be useful in future studies assessing the impact of cytokines, growth factors, and potential therapies on the overall process of remodeling in normal bone and in pathological conditions such as osteoporosis and Paget's disease.
The original paper reference is cited below:
Mathematical model predicts a critical role for osteoclast autocrine regulation in the control of bone remodeling, Komarova SV, Smith RJ, Dixon SJ, Sims SM, Wahl LM, 2003, Bone, 33, 206-215. PubMed ID: 14499354